Reaction: 2 a reduced ferredoxin [iron-sulfur] cluster (MNXM169) + 3 H(+) (MNXM1) + benzoate (MNXM217) = 2 an oxidized ferredoxin [iron-sulfur] cluster (MNXM178) + benzaldehyde (MNXM371) + H2O (WATER)
Mass and charge balanced.

The same reaction in each source database:
- MetaCyc: benzaldehyde + H2O + 2 an oxidized ferredoxin [iron-sulfur] cluster => benzoate + 3 H+ + 2 a reduced ferredoxin [iron-sulfur] cluster

Names: aldehyde ferredoxin oxidoreductase
EC numbers: 1.2.7.5 (aldehyde ferredoxin oxidoreductase)
Source identifiers: MetaCyc RXN-23193
MetaNetX MNXR199866
